EC 4.2.1.70: pseudouridylate synthase

Other names: pseudouridine-5'-phosphate glycosidase; pseudouridine synthase; uracil hydrolyase
Class: Lyases (EC 4.-.-.-) > Carbon-oxygen lyases (EC 4.2.-.-) > Hydro-lyases (EC 4.2.1.-)
Reaction catalysed:
- D-ribose 5-phosphate + uracil = psi-UMP + H2O
Rhea reactions: D-ribose 5-phosphate + uracil = psi-UMP + H2O (RHEA:18337)
Comments:
- The reaction it readily reversible.
- While the enzymes from Tetrahymena pyriformis and Agrobacterium tumefaciens produce pseudouridine 5'-phosphate the enzyme from Escherichia coli functions as a pseudouridine-5'-phosphate glycosidase in vivo.
Cofactors recorded on its proteins: Mn(2+) (59), Fe(2+) (1), Co(2+) (1)

Swiss-Prot proteins (59 in 57 organisms):
- Acholeplasma laidlawii (strain PG-8A): psuG (A9NGD7)
- Alkaliphilus metalliredigens (strain QYMF): psuG (A6TL60)
- Anaeromyxobacter dehalogenans (strain ATCC BAA-258 / DSM 21875 / 2CP-1): psuG (B8JB61)
- Arabidopsis thaliana (Mouse-ear cress): PUMY (Q84K35)
- Brachyspira hyodysenteriae (strain ATCC 49526 / WA1): psuG (C0QZV6)
- Brevibacillus brevis (strain 47 / JCM 6285 / NBRC 100599): psuG (C0ZIY1)
- Caldanaerobacter subterraneus subsp. tengcongensis (strain DSM 15242 / JCM 11007 / NBRC 100824 / MB4) (Thermoanaerobacter tengcongensis): psuG (Q8RCT3)
- Chloroflexus aurantiacus (strain ATCC 29364 / DSM 637 / Y-400-fl): psuG (B9LGZ1)
- Clostridium botulinum (strain Langeland / NCTC 10281 / Type F): psuG (A7GCK7)
- Coprothermobacter proteolyticus (strain ATCC 35245 / DSM 5265 / OCM 4 / BT): psuG (B5Y6G9)
- Corynebacterium aurimucosum (strain ATCC 700975 / DSM 44827 / CIP 107346 / CN-1) (Corynebacterium nigricans): psuG (B3GW58)
- Cupriavidus pinatubonensis (strain JMP 134 / LMG 1197) (Cupriavidus necator (strain JMP 134)): psuG (Q46PS3)
- Deinococcus radiodurans (strain ATCC 13939 / DSM 20539 / JCM 16871 / CCUG 27074 / LMG 4051 / NBRC 15346 / NCIMB 9279 / VKM B-1422 / R1): psuG (Q9RS16)
- Dickeya chrysanthemi (strain Ech1591) (Dickeya zeae (strain Ech1591)): psuG (C6CFY1)
- Dickeya dadantii (strain 3937) (Erwinia chrysanthemi (strain 3937)): indA (Q9L393)
- Dinoroseobacter shibae (strain DSM 16493 / NCIMB 14021 / DFL 12): psuG (A8LQI0)
- Escherichia coli (strain K12): psuG (P33025)
- Fervidobacterium nodosum (strain ATCC 35602 / DSM 5306 / Rt17-B1): psuG (A7HMA1)
- Frankia alni (strain DSM 45986 / CECT 9034 / ACN14a): psuG (Q0RBB8)
- Gemmatimonas aurantiaca (strain DSM 14586 / JCM 11422 / NBRC 100505 / T-27): psuG (C1AA54)
- Geobacillus kaustophilus (strain HTA426): psuG (Q5L078)
- Glaesserella parasuis serovar 5 (strain SH0165) (Haemophilus parasuis): psuG (B8F668)
- Hahella chejuensis (strain KCTC 2396): psuG (Q2SM69)
- Herpetosiphon aurantiacus (strain ATCC 23779 / DSM 785 / 114-95): psuG (A9B4S4)
- Jannaschia sp. (strain CCS1): psuG (Q28PY7)
- Kosmotoga olearia (strain ATCC BAA-1733 / DSM 21960 / TBF 19.5.1): psuG (C5CDZ1)
- Legionella pneumophila subsp. pneumophila (strain Philadelphia 1 / ATCC 33152 / DSM 7513): psuG (Q5ZU79)
- Lysinibacillus sphaericus (strain C3-41): psuG (B1HV79)
- Mesorhizobium japonicum (strain LMG 29417 / CECT 9101 / MAFF 303099) (Mesorhizobium loti (strain MAFF 303099)): psuG (Q98NQ8)
- Methylobacterium nodulans (strain LMG 21967 / CNCM I-2342 / ORS 2060): psuG (B8II14)
- Mycoplasmopsis agalactiae (strain NCTC 10123 / CIP 59.7 / PG2) (Mycoplasma agalactiae): psuG (A5IXG3)
- Myxococcus xanthus (strain DK1622): psuG (Q1D739)
- Nocardioides sp. (strain ATCC BAA-499 / JS614): psuG (A1SQN1)
- Paracoccus denitrificans (strain Pd 1222): psuG (A1B316)
- Petrotoga mobilis (strain DSM 10674 / SJ95): psuG (A9BJN0)
- Photorhabdus laumondii subsp. laumondii (strain DSM 15139 / CIP 105565 / TT01) (Photorhabdus luminescens subsp. laumondii): psuG1 (Q7N4X5), psuG2 (Q7MZE1)
- Pseudothermotoga lettingae (strain ATCC BAA-301 / DSM 14385 / NBRC 107922 / TMO) (Thermotoga lettingae): psuG (A8F8N4)
- Rhizobium johnstonii (strain DSM 114642 / LMG 32736 / 3841) (Rhizobium leguminosarum bv. viciae): psuG1 (Q1MFZ6), psuG2 (Q1M4T3)
- Rhodospirillum centenum (strain ATCC 51521 / SW): psuG (B6IRJ4)
- Roseiflexus sp. (strain RS-1): psuG (A5UT22)
- Roseobacter denitrificans (strain ATCC 33942 / OCh 114) (Erythrobacter sp. (strain OCh 114)) (Roseobacter denitrificans): psuG (Q165S4)
- Rubrobacter xylanophilus (strain DSM 9941 / JCM 11954 / NBRC 16129 / PRD-1): psuG (Q1AYR4)
- Saccharopolyspora erythraea (strain ATCC 11635 / DSM 40517 / JCM 4748 / NBRC 13426 / NCIMB 8594 / NRRL 2338): psuG (A4F929)
- Salinispora tropica (strain ATCC BAA-916 / DSM 44818 / JCM 13857 / NBRC 105044 / CNB-440): psuG (A4X4Y7)
- Schizosaccharomyces pombe (strain 972 / ATCC 24843) (Fission yeast): SPBC1861.05 (Q9USY1)
- Serratia proteamaculans (strain 568): psuG (A8GCG3)
- Solibacter usitatus (strain Ellin6076): psuG (Q01RY8)
- Sorangium cellulosum (strain So ce56) (Polyangium cellulosum (strain So ce56)): psuG (A9GT78)
- Staphylococcus aureus (strain MW2): psuG (Q8NYD0)
- Streptomyces griseus subsp. griseus (strain JCM 4626 / CBS 651.72 / NBRC 13350 / KCC S-0626 / ISP 5235): psuG (B1W0X1)
- Symbiobacterium thermophilum (strain DSM 24528 / JCM 14929 / IAM 14863 / T): psuG (Q67N11)
- Thermosipho africanus (strain TCF52B): psuG (B7ID34)
- Thermotoga maritima (strain ATCC 43589 / DSM 3109 / JCM 10099 / NBRC 100826 / MSB8): psuG (Q9X1H5)
- Thermotoga neapolitana (strain ATCC 49049 / DSM 4359 / NBRC 107923 / NS-E): psuG (B9K8C2)
- Thermotoga petrophila (strain ATCC BAA-488 / DSM 13995 / JCM 10881 / RKU-1): psuG (A5IMC0)
- Thermotoga sp. (strain RQ2): psuG (B1LBK3)
- Thermus thermophilus (strain ATCC BAA-163 / DSM 7039 / HB27): psuG (Q72JF9)
